Organism: Saccharomyces cerevisiae S288c
Source: YEASTRACT+
Targets: 1453 genes: 0 with DNA binding evidence, 1453 with expression evidence, 0 with both
Sign: positive means that the factor raises the gene's expression

Northern blot - wt vs TF mutant (indirect evidence; Martens 2005, PMID 16291644). Strain S288C. Condition: YPD. Genes negatively regulated (1):
SER3

Microarray analysis - wt vs TF mutant (indirect evidence; Reimand 2010, PMID 20385592). Strain S288c. Condition: YPD medium; mid-log phase. Genes negatively regulated (3):
APE2, YML012C-A, YAL056C-A

Microarray analysis - wt vs TF mutant (indirect evidence; Reimand 2010, PMID 20385592). Strain S288c. Condition: YPD medium; mid-log phase. Genes positively regulated (3):
YDR034C-D, YGR161C-D, YDR210C-D

Beta-gal - wt vs TF mutant (indirect evidence; PMID 40816512). Strain BY4743. Condition: YPD medium. Genes positively regulated (1):
CMK2

Beta-gal - wt vs TF mutant (indirect evidence; PMID 40816512). Strain BY4743. Condition: YPD medium + 0.2M CaCl2 (calcium stress). Genes positively regulated (1):
CMK2

Microarray analysis - WT vs TF Deletion (indirect evidence; Reimand 2010, PMID 20385592). Strain BY4741; S288C; R1158. Condition: Standard YPD conditions Dataset ewxtracted from The Longhorn Array Database (LAD). Transcription factor gene deletion. Genes negatively regulated (664):
PAU8, SEO1, YAL065C, YAL064W-B, FLO9, RXT2, MMS4, YBR099C, FES1, CMD1, TEF2, MUD1, YBR137W, TBS1, IFA38, ARL1, SSE2, NPL4, MBA1, PCH2, MED8, AIM4, KTR4, DER1, ERV15,
PCS60, YBR224W, YBR226C, OM14, PBP2, ARC40, ABD1, HIS7, RIB5, SDH8, CHK1, DUG2, MAL33, COS2, FYV5, PRD1, PEX34, PBN1, LRE1, APA1, KTA1, SPS22, POF1, EMC1, YCL046W,
MGR1, YCL042W, GID7, ATG22, GRX1, LSB5, MXR2, AGP1, DCC1, BUD3, PGS1, CDC10, MRPL32, YCP4, CIT2, ADP1, PET18, RIM1, SNT1, PHO87, MATALPHA2, YCR041W, YIH1, ATG15, AHC2,
TRX3, ABP1, MSH3, CDC50, PAU3, AAD3, SOR2, SHS1, GDH2, DLD2, SFA1, COP1, BPL1, RPO21, ARF2, RDI1, RPL41B, CDC48, EXP1, CYK3, POL3, GET3, BUG1, UBX3, YDL086W,
MDH3, IDP1, PEX19, USO1, YDL034W, MRX9, SLX5, ATP16, GCV1, PST2, KRS1, OCA6, DOA4, YDR131C, YCF1, NBP2, CWC15, SEC5, REF2, RAV2, GTB1, MET32, CHL4, YAP6, ZIP1,
DPL1, RAD34, TIM11, YPS7, ATP22, KEI1, XRS2, FRQ1, MUS81, YDR431W, GPI17, PPZ2, YDR442W, PPN1, STP1, YDR474C, GRX2, API2, HLR1, PAU10, YDR544C, YEL068C, SOM1, FRD1, YEF1,
VAB2, FMP52, CHO1, MXR1, CAJ1, HMF1, SER3, TRP2, MET6, AVT6, MAG1, RAD24, YRF1-2, YFL063W, COS4, SNO3, SNZ3, THI5, OTU1, LAM5, YFL040W, PAU5, IES1, AUA1, WWM1,
YFR006W, UBP6, DCV1, IOC3, YFR018C, FAB1, LSB3, MET10, YFR035C, RSC8, OSW7, DUG1, BNA6, COS12, PAU11, SIP2, CHC1, BUD13, LYS5, FLC3, SEC27, MRM2, RMD9, NBP35, MF(ALPHA)2,
YGL039W, VIR1, TRP5, MPO1, LEU1, RPN14, TFG2, UGA1, YGR025W, MSP1, ACB1, PEF1, TWF1, MRP13, PRP31, DRN1, PHB1, VPS62, GTR2, CLC1, PEX35, MSM1, RBG2, TIM13, YGR182C,
QCR9, TFG1, YCH1, CIR1, RSM27, GPI1, CCH1, CRM1, HSV2, NAS6, LSC2, APL6, RTT102, ERV29, ZUO1, PAU12, COS6, COS8, ARN2, ECM34, ARG4, MAS2, YHI9, CPR2, QNS1,
KSP1, BIG1, UBA4, YHR112C, PRP8, YHR180W, GND1, ERG9, AIM46, CRG1, YHR217C, PAU14, IMA3, CSS1, YIL168W, GUT2, RRD1, ATG32, TPM2, KGD1, HIS5, PFK26, AVT7, CAB2, SER33,
CBR1, PKP1, VID28, SNL1, MNT3, MPH1, MGA2, LYS1, YIR042C, YIR043C, YIR044C, YJL215C, MNN11, CPS1, ERG20, PHS1, BBC1, CCT3, MPP10, YJR018W, MLO127, UTR1, OSM1, BNA2, YJR079W,
AIM24, TMH11, YUH1, CPA2, RSM7, YJR115W, ILM1, JHD2, VPS70, STR2, MNS1, SGM1, MCM22, MET5, IML1, HOM6, IPA1, MGM101, DAN4, THI11, YJR162C, TRP3, UBA1, EMC3, RSM22,
MCR1, RPT1, SDH3, TGL1, SSH4, SBA1, APE1, YKL069W, CSE4, VPS24, NFU1, PTM1, RGT1, PUT3, CCE1, UFD4, DID4, MET14, VPS1, FPT1, YPT52, SET3, SHB17, YKR047W, NAP1,
BET3, MET1, YKR070W, ECM4, OMA1, TVP38, MLP1, ESL2, UBP11, SKG1, SIR1, AYT1, SDH2, DPS1, SFI1, DNM1, YLR001C, SSK1, SNF7, SMF3, YLR036C, COX12, EMA19, MNL2, FMP25,
SRL2, SUL2, IOC2, HRT3, AVL9, CLF1, GID11, ASP3-1, ASP3-2, ASP3-3, YLR159W, ASP3-4, VTA1, MDL1, COQ9, HMX1, CPR6, YLR225C, VPS34, CSC1, CDD1, RCK2, SSP120, HSP60, LCB5,
BOP2, DCS1, SMD2, RSO55, PUT7, YHC1, UBC12, IMH1, SPH1, SGD1, NIT3, ATG33, GRX8, SSQ1, NAM2, SMC6, VAC14, SKI2, VIP1, RIF2, YLR456W, YRF1-5, COS3, ERG13, TUB3,
ATR1, TUB1, CPR3, WAR1, COG8, DAK1, POB3, HUG1, CAT2, NDC1, PPZ1, UBX2, RAD33, GLO1, YPT7, HXT2, MSS1, CSI1, PEX12, YMR027W, TAP42, FAR8, YMR031W-A, RCH1, ARA2,
IOC4, FAR3, AAC1, ARG7, VBA1, SNO1, SNZ1, MTG1, ATP25, YMR099C, ECM16, GID8, SIP5, YMR141C, RIM13, ALD2, FPY1, HSC82, GCV2, SPG5, ROT1, RAD14, ERG2, ERG12, SCJ1,
ORA1, CUE1, NGL2, ATM1, YME2, ELP6, YMR315W, YNL337W, COS1, DDI2, SNO2, SNZ2, THI12, BXI1, SEC2, LAP3, PBR1, FMP41, BNI5, IBD2, NSG2, ALF1, MEP2, YNL115C, NST1,
TPM1, YDJ1, SLM2, LAP2, NCE103, PET8, LRO1, ATP23, MVD1, MSO1, BIO3, YNR066C, YNR068C, HXT17, AIF1, YNR077C, IMA2, HPF1, RRI2, MSB4, HMI1, HAL9, SDH5, NBA1, NUF2,
MET22, ARG1, THI20, YOL050C, RRT8, PEX15, NGL1, GAS5, MIM1, LAG2, YOL024W, TLG2, HRD1, MDM12, PFA4, ALG6, YSP3, DNL4, SGT2, YOR015W, HSP10, DFG16, YOR041C, DBP5, SGT1,
YOR062C, YNG1, MPC54, PEX27, LIP5, BFR1, YOR199W, AIM41, ODC2, HER1, ENV9, TRE2, HNT3, GPN2, RDL1, MPD1, GNT1, VMA4, KRE5, GDS1, GPB1, GDH1, RDR1, FIT2, FIT3,
YOR389W, YPL261C, GYP5, HUT1, HSP82, ENV7, CHP1, SAR1, YPL216W, THI6, TYW1, PGC1, POS5, MRN1, PEP4, PPT2, SPP1, ODC1, YPL113C, CQD1, DPC25, SSE1, GLR1, ATP4, YTA6,
YPL071C, BTS1, CWC27, MFM1, GRX5, LEE1, KTR6, VPS16, YFS1, ERG10, ULP1, CHL1, NCR1, HAT1, YPR003C, YPR012W, CCL1, SRO7, HTS1, GLN1, ERV2, IRC16, YPR039W, MSF1, ATG11,
YPR059C, HOS1, LTP1, YPR076W, RPL11A, ARR3, GDH3, BOL3, YAL045C, GCV3, POP5, SNC1, TPD3, NTG1, SWC3, MDM10, SPO7, TFC3, PAU7, PRM9, YBL112C, YBL109W, YBL100C, MAP2, ALG3,
UGA2, IPP1, PDX3, ATP3, QDR3, YBR064W, TIP1, ICS3, NET1, YJL068C, BNA3, NSP1, AAP1, YAL069W

Microarray analysis - WT vs TF Deletion (indirect evidence; Reimand 2010, PMID 20385592). Strain BY4741; S288C; R1158. Condition: Standard YPD conditions Dataset ewxtracted from The Longhorn Array Database (LAD). Transcription factor gene deletion. Genes positively regulated (782):
YBR089W, PHO3, PHO5, SUP45, ADH5, MRPS9, AMN1, TOS1, SWD3, EHT1, RPS6B, YPC1, GDT1, RPS9B, RPL21A, YBR197C, AAG1, ERT1, GPX2, ENP1, TSC10, REI1, HSM3, YBR287W, CTP1,
PHO89, CHA1, YCR018C-A, RPS14A, ELO2, YCR043C, TVS1, YCR087W, YCR087C-A, BRE4, SSB1, YDL228C, HEM3, RPL35A, ATG9, RPL35B, RPP1B, VCX1, YDL124W, KIN28, RPS16B, RPL13A, RPL31A, BDF2, RPS29B,
RAD59, LHP1, YDL050C, YDL038C, BSC1, GPR1, YDL023C, GPD1, YDL016C, TSC13, NOP1, SNQ2, RPL4B, YDR015C, DAS2, RPS11A, MRH1, YDR034C-A, RSM10, NRG1, BAP3, HEM12, TPI1, PST1, RPS13,
IPT1, SNF11, SED1, RLI1, ARX1, VBA4, INO2, YDR133C, CCW22, YDR154C, RPA14, YDR157W, HOM2, UPS3, YDR209C, CPP2, UPC2, YDR222W, HTB1, HTA1, ADK1, HEM1, LYS4, AMD2, CTA1,
YDR274C, TLD1, PMP3, PHM6, SUR2, GPI11, ASP1, MRPL35, UTP4, GPI8, YDR340W, HXT7, HXT6, HXT3, MRP1, TRP4, BCP1, MOR1, ARO10, RPP2B, ATO3, YDR396W, NCB2, HPT1, DIT1,
RPB7, YDR417C, RPL12B, YDR433W, RPS18A, MFA1, RPL27B, PHO8, KRE2, SLD5, GNP1, YDR509W, SPS1, RPL12A, GLY1, YEL045C, UTR2, HYP2, VMA3, SNU13, PMP2, MNN1, NUG1, PAC2, TIR1,
GPA2, EDC2, ARB1, SAH1, ERG28, HIS1, FCY2, RPL34A, FCY21, GPP2, RNR1, VTC1, ALD5, RAD51, RPS8B, RPL23B, YER119C-A, SCS2, DSE1, LCP5, COM2, RPS26B, YER138W-A, FTR1, SPI1,
YER152C, MYG1, PAB1, BRR2, BMH1, YER181C, SEC53, RPL22B, STE2, FRS2, GAT1, VTC2, RPL2A, RPL29, YFR056C, IRC7, PDE1, VRG4, YPT32, YIP4, RPS26A, SUT1, ARI1, RPL9A, RPL1B,
SOH1, RPS2, NAB2, PRP43, MLC1, YGL088W, MIY3, RPL7A, AFT1, PUS2, ERV14, OCH1, PNC1, AGA2, RPL24A, RPL30, SCW11, EAT1, VMA7, DPC29, THG1, RPL26B, YGR035C, KSS1, BUD9,
RME1, UFD1, SCM4, YGR054W, PAC10, YGR079W, TOM20, RPL11B, PIL1, CLB1, CLB6, RPS23A, YGR122C-A, PPT1, LSB1, YGR137W, TPO2, SKN1, RPL24B, CYS4, CHO2, NSR1, YGR160W, ERG1, YGR176W,
ATF2, YHB1, MIC26, ENO1, YGR259C, TNA1, RPL8A, WSC4, YHL026C, RPS20, PRS3, YHL005C, MRP4, LAG1, RPL14B, GPA1, RPL27A, YHR020W, SLT2, RRM3, ERC1, NCP1, FSH1, RPP1, RRP4,
TRM5, PCL5, GAR1, HXT4, HXT1, HXT5, GGA2, FUR1, SPL2, ARO9, YHR140W, RPL42B, DSE2, YHR145C, MRPL6, SKG6, SPO12, MPC2, ENO2, OYE2, UTP9, RIX1, RPS4B, PHO12, RPL40A,
RPL16A, SIM1, QDR2, RPI1, PRM5, RPS24B, YIL060W, YIL059C, GPP1, RPL34B, MMF1, SYG1, BCY1, RPL2B, BAR1, TIR3, FAA3, REE1, ELO1, RPS14B, RPS22A, RPL17B, TPK1, CIS3, FAR1,
RPA34, RPS21B, PHO86, GZF3, YJL107C, GSH1, YJL017W, VTC4, YJR015W, ILV3, RBH2, ANB1, CYC1, KCH1, LIA1, YJR071W, RPL43B, RSM26, SOD1, RPS5, RPS4A, HMS2, BAT2, URA1, STE6,
ASH1, SPE1, FAS1, RPL17A, PIR1, PIR3, RPS27A, GPM1, PMU1, OAC1, KTI12, CWP2, CWP1, BUD2, DHR2, FBA1, TMA19, SFK1, PHD1, YKL030W, MAE1, TCD2, URA6, MRT4, LAC1,
RPL14A, AUR1, YKR012C, PRY2, RPS21A, KTR2, DAD2, RPL40B, YLL053C, RPL8B, YLL037W, COX19, SOF1, PSR1, PAM18, SDO1, AFB1, YLR041W, NFG1, RPS0B, MLO50, ERG3, RPL22A, BUD28, PER33,
PET309, RFU1, BUD20, SIC1, EMP70, ALT1, GIS3, ICT1, YLR101C, AHP1, CCW12, HOG1, YPS1, YPS3, DIP2, ZRT2, STM1, YLR152C, CBF5, SAM1, TOS4, RPL37A, NCW2, NOP56, FRE1,
MAP1, YEF3, HAP1, RED1, RPS28B, PDR8, SEC22, NNT1, CTS1, GSP1, EXG1, MMS22, RPL38, YLR326W, NMA1, JIP3, YLR334C, YLR339C, RPP0, RPL26A, KAP95, DIC1, YLR349W, ILV5, ADE13,
RPS22B, ELO3, RPS29A, BDF1, DUS4, RPL31B, INA1, PUN1, DIF1, RPS1A, NGK1, RPL6B, SST2, PHO84, DAT1, YML082W, HMG1, RPL6A, RPS1B, SUR7, RPS18B, RPS17A, YML018C, PLB2, ERG5,
EIS1, HOF1, MSN2, CCS1, MCM1, YMR046W-A, MOT3, ADH3, UTP15, LAF1, ILV2, ASC1, ADE17, RPL15B, PKR1, RPL13B, TIF34, YMR158C-A, EAR1, DDR48, YMR173W-A, RGM1, RPL36A, CLN1, PFK2,
EFR3, GAS3, MTF1, RPL20A, ZRC1, HOR7, RSN1, SCS7, YMR290W-A, ADH2, YMR304C-A, SCW10, GAS1, NIP1, DIA1, YMR316C-A, FET4, YMR321C, EGT2, PHA2, YNL303W, RPS19B, RPL18B, TOS6, CAF40,
LYP1, GIS2, PDR16, PPN2, SSB2, SPS18, WHI3, CHS1, RPS3, TDA7, YNL170W, RPL42A, YGP1, YNL146W, AAH1, CPT1, NCS2, DBP2, CYB5, YNL109W, YNL108C, LEU4, RPS7B, RPL16B, RPL9B,
SUN4, YNL058C, YNL057W, POR1, MSG5, YIP3, YNL043C, MRP7, NRM1, PHO91, TIM23, RCF2, ARE2, YNR021W, AGA1, NOG2, HOL1, DSE4, ENB1, GRE2, YOL150C, RIB4, PFK27, ALR1, RPL25,
MDH2, RPS19A, RPL18A, ZEO1, YOL106W, WSC3, NDJ1, ADH1, GPD2, DDR2, SPE2, RPS15, RPP2A, TAT2, YOL014W, YOL013W-A, PLB3, CSI2, TIR4, TIR2, WHI2, STD1, RPL3, MSA1, NRT1,
RKI1, RPS7A, RPB2, RPS30B, MSB1, DED1, RCN2, RPB8, YOR225W, ISU2, WTM1, RPL33B, SEC63, YOR263C, DSE3, PAC1, RPS10A, MBF1, RAX1, NOP58, RPL20B, SNC2, YOR342C, TYE7, PDE2,
MRS6, YOR385W, FEX1, ERR1, ERR2, FEX2, SAM4, DIP5, THI21, CLN2, YAH1, YPL251W, RPL36B, YPL245W, SSO1, FAS2, NEW1, RPL1A, RPL7B, YPL197C, SVS1, AIM44, PRM4, RPL33A, YPL142C,
UME1, GIP3, RPL5, TBF1, IDI1, NOG1, SSU1, RPS6A, RPS9A, RPL21B, GCR1, HTC1, RGL1, PDR12, SUR1, DIG1, EGD1, PMA2, SVL3, VTC3, SWI1, HST2, LSP1, PDH1, YPR002C-A,
SUT2, TIF5, RPL43A, YPR044C, SPE3, BDH1, CDC19, MAK16, FUN30, ERP2, EFB1, PHO11, YBL107W-A, RPL32, RPL23A, YBL081W, YBL077W, RPS8A, AST1, PRS4, URA7, HEK2, YBL028C, RPL19B, LSM2,
FUS3, LDB7, UTP20, HTA2, HTB2, RCR1, YPK3, RPL4A, HMT1, RPS11B, YRO2, BAP2, TAT1, YBR071W, ECM33, TEC1, RPL19A, IST2, POL30, PRY3, UTP18, YAR009C, YCL019W, YDR034C-C, YDR098C-A,
YDR170W-A, YDR210C-C, YDR210W-A, YDR316W-A, YDR365W-B, YDR365W-A, LYS20, YER138C, YER137C-A, YER159C-A, YGR038C-A, YGR038C-B, YAR010C, YGR027W-A, YGR161C-C, YJR027W, YJR028W, YJR026W, YLR035C-A, YLR157C-A, YLR227W-A, YLR256W-A, YLR410W-A, YML040W, YMR045C,
YNL284C-A, YNL054W-A, YOL103W-B, YOL103W-A, YOR142W-B, YOR192C-A, YOR343W-B, YOR343W-A, YPL257W-A, YPL257W-B, YBL005W-A, YBR012W-A, YBL101W-A, YBL101W-B, YBR012W-B, YCL020W, YDR261W-A, YDR261W-B, YFL002W-B, YGR161W-A, YGR161W-B, YHR214C-B, YHR214C-C, YJR029W, YLR410W-B,
YML045W-A, YMR046C, YMR050C, YMR051C, YOR192C-B, YPR158W-B, YLL044W

Regulon: HFI1 regulon
Systematic name: YPL254W
Product: Hfi1p
